(R)-lactate(in) + (S)-malate(out) = (R)-lactate(out) + (S)-malate(in)
Rhea reaction RHEA:79479

Participants:
- (R)-lactate (inside): CHEBI:16004; formula C3H5O3, charge -1; SMILES C[C@@H](O)C(=O)[O-]
- (S)-malate [(S)-malate(2−)] (outside): CHEBI:15589; formula C4H4O5, charge -2; SMILES O=C([O-])C[C@H](O)C(=O)[O-]
- (R)-lactate (outside): CHEBI:16004; formula C3H5O3, charge -1; SMILES C[C@@H](O)C(=O)[O-]
- (S)-malate [(S)-malate(2−)] (inside): CHEBI:15589; formula C4H4O5, charge -2; SMILES O=C([O-])C[C@H](O)C(=O)[O-]
Reaction SMILES (left to right): C[C@@H](O)C(=O)[O-].O=C([O-])C[C@H](O)C(=O)[O-]>>C[C@@H](O)C(=O)[O-].O=C([O-])C[C@H](O)C(=O)[O-]
Status: approved, transport across a membrane, chemically balanced.

Enzymes curated in Swiss-Prot (1 proteins, 1 organisms):
- Lactococcus lactis subsp. lactis (strain IL1403) (Streptococcus lactis): mleP, Malate transporter MleP (O07032; physiological direction left-to-right; experimental; PMID:10441129, PMID:1917837, PMID:9218448)

Literature: PMID:9572922, PMID:10441129
